Fosnetupitant (USAN/INN)
KEGG drug D11065

Properties
  Formula: C31H35F6N4O5P
  Exact mass: 688.2249
  Mol weight: 688.60

Efficacy
  Anti-emetic, Neurokinin NK1 antagonist

Targets
  TACR1 (NK1R)

Pathways of the targets
  Neuroactive ligand-receptor interaction (hsa04080)

Class
  Gastrointestinal agent
  DG01762  Antiemetic

Classification
  Drug groups > Gastrointestinal agent > DG01762  Antiemetic > DG02843  Netupitant
  Target-based classification of drugs > G Protein-coupled receptors > Rhodopsin family > Tachykinin > TACR1 (NK1R)

Comment
  Chemical structure group: DG02843
  Product (DG02843): D11370<JP>

Cross-references
  CAS: 1703748-89-3
  PubChem: 375581012
